Ketamine (part 1 of 2)
Rattus norvegicus, Comparative Toxicogenomics Database, MeSH D007649

Ketamine results in decreased expression of mRNA:
- Abhd5, Acat2, Acbd3, Acbd5, Acp6, Actg2, Acvr1c, Adck2, Adcy8, Adcyap1, Add2, Ahr, Akap9, Aldh18a1, Alms1, Amigo2, Ankrd42, Anxa3, Anxa5, Ap3m1, Ap5m1, Apex2, Aplf, Appbp2, Arfgef1, Arhgap5, Arih1, Arl6, Arl6ip6, Armc10, Ascl1, Atp7a, Banp, Bclaf3, Bcorl1, Bcs1l, Bhlhe22, Bmi1, Bnip3, Btg1, Bub1b, C17h5orf24, Caap1, Cand2, Cbr3, Cbx1, Ccdc50, Ccdc85a, Ccdc90b, Ccna2, Ccnd1, Ccndbp1, Cd24, Cdc42ep3, Cdc6, Cdca7, Cdh11, Cdh7, Cdk1, Cdk14, Cenpc, Cep70, Chordc1, Clk1, Clmp, Cnr1, Coa4, Cog6, Col11a1, Creld2, Crh, Crls1, Cttnbp2nl, Cxxc4, Daglb, Dbndd1, Dcaf13, Dctd, Ddx31, Defb1, Dhodh, Dhx36, Dlx5, Dmac1, Dmtf1, Dnajb14, Dnajc15, Dnmt3b, Dock11, Dph5, Dpysl3, Dtx4, Dusp11, Dync2i2, Ears2, Ebp, Ebpl, Ect2, Eef2k, Efna2, Egr4, Eif1a, Eif4e3, Erich1, Ezh2, Fam110d, Fam120b, Timcc, Fam180a, Mims1, Fam98a, Fat3, Fat4, Fbl, Fblim1, Fdft1, Fgfrl1, Foxo1, Fubp1, G0s2, Gabrb2, Gabrg2, Galr2, Gatad2b, Gca, Gfod2, Gfpt2, Gpr85, Grm3, Gtf2h3, Gucy1b1, Hacd3, Haus8, Hbb-b1, Hecw1, Hes5, Hes6, Hibch, Hmgcll1, Hmgcr, Hmgn1, Hnrnph3, Hpdl, Hpgd, Hs3st5, Hsd17b4, Hspa5, Idh1, Idi1, Igfbpl1 (PMID 20080153)
- Igsf9, Ikbip, Inhba, Inpp5f, Ints3, Isyna1, Ivns1abp, Jade3, Jag2, Jak2, Jmjd1c, Kcnc2, Kcng1, Kcnj14, Kcns3, Kiaa0319, Kif11, Kif20a, Klf6, Klhdc1, Klhl24, Klhl7, Klhl8, Klhl9, Kmt5a, Knstrn, Kpna2, Kpnb1, Ktn1, Lamb1, Leng8, Lix1l, Lrrc42, Lrrc55, Lsm10, Luc7l1, Lypd3, Manf, Map1b, Mapk7, Marf1, Mas1, Mavs, Mcm3, Mcu, Mettl16, Mettl3, Mical1, Mis12, Mis18a, Mkks, Mllt3, Mmp14, Mon1a, Mrpl18, Mrpl50, Msmo1, Mtcl3, Mterf2, Mtg2, Myc, Mycn, Myo19, Naa35, Nab1, Nabp1, Nav3, Nectin3, Nes, Neurod6, Nfe2l3, Nfil3, Nif3l1, Nln, Nme6, Nnt, Nol4, Nova2, Npm3, Nppc, Npy1r, Nr4a2, Nr4a3, Nradd, Nrep, Nrip3, Nsmce2, Ntf3, Nup205, Nup35, Nup58, Nusap1, Oxsr1, P4ha1, Pak5, Pank1, Papola, Pard6g, Pbk, Pbx3, Pcgf6, Pclaf, Pdia2, Pdia4, Pdia5, Pdia6, Pdik1l, Pdlim7, Pdp2, Pgpep1, Phactr3, Phf13, Phf14, Phrf1, Pibf1, Pigl, Pik3ap1, Pip4k2a, Plcl1, Plcxd3, Plekhf2, Plgrkt, Plppr1, Plxna2, Pnp, Pofut2, Pola1, Pold1, Pole2, Polg, Polr3h, Pomt2, Pou3f2, Ppp1r14b, Ppp1r18, Pprc1, Prkag2, Prmt2, Prpf38b, Prpf4b, Prr16, Ptchd1, Ptk2, Ptprh, Pwwp3a, Rasa1, Rassf2, Rb1, Rbbp8, Rbm12b (PMID 20080153)
- Rbm4, Rbm4b, Rbms1, Recql, Reep5, Rem2, Rgs19, Rgs2, Rnd3, Rnf138, Rpf2, Rras2, Rrm2, Rrp7a, Rxfp1, Rxrg, S100a11, S1pr2, Samd9l, Satb2, Scaper, Sdc1, Senp7, Setmar, Sfpq, Sh2b2, Shoc2, Slain2, Slc15a5, Slc25a1, Slc2a6, Slc30a6, Slc35e3, Slc38a5, Slc52a2, Slc5a3, Slco1c1, Slco5a1, Sltm, Smarca1, Smc6, Smoc2, Snapc3, Sntg2, Snx16, Socs5, Sorcs1, Sox11, Sox4, Spatc1, Sqle, Srpk1, Srsf6, Sstr1, Suox, Tacstd2, Tafa1, Tax1bp3, Tbc1d10b, Tbccd1, Tes, Tfap2d, Thumpd3, Tia1, Tlcd3a, Tmeff1, Tmeff2, Tmem200a, Tmem74, Tmem74b, Tmpo, Tmtc4, Tnfaip1, Tnfrsf11b, Tnpo1, Tpm4, Tra2a, Trim13, Trim36, Trim39, Trpv2, Tsen2, Tspan14, Ttc14, Ttc21b, Ttll1, Ttll7, Txndc17, Tyms, U2surp, Uap1, Ubap1, Ubap2, Ubqln1, Ugdh, Unc5c, Usp43, Utp6, Vcan, Vcpip1, Vps13a, Vps36, Washc3, Wdr36, Wdr47, Wrn, Yars2, Ybx3, Yy1, Chchd2l2, Zbtb8b, Zcchc9, Zdhhc23, Zfhx4, Zfp524, Zfp57, Zfp61, Zfp638, Zmynd8, Znhit6, Zswim5 (PMID 20080153)
- Aif1, C1qc, Cyth4, Gpr84, Nckap1l (PMID 31823199)
- Gclc, Hmox1, Nfe2l2, Nqo1 (PMID 36305173)
- Bcl2 (PMID 33536391)
- Mir22 (PMID 34670429)
- Tnf (PMID 15207037)
- Trpc3 (PMID 36334642)

Ketamine results in increased expression of mRNA:
- Abca1, Abcg1, Abhd16a, Ace, Acr, Acsbg1, Adap2, Adcy9, Adgrb2, Afp, Agt, Agtrap, Akr1c19, Alb, Aldoc, Anapc1, Angptl4, Anxa11, Anxa4, Apmap, Apoe, Art3, Asic4, Aspdh, Atg12, Atp13a4, Atp1a1, Atp1a2, Atp1a3, Atp6v0a1, Atp6v1c2, B4gat1, Bag3, Baiap2, Bckdha, Bhlhe40, Bhlhe41, Brinp2, C1qa, C1qb, C1qc, C2, C2cd2l, C2cd4b, C4bpb, Cabcoco1, Cabp7, Cacng2, Calb2, Camkk1, Cant1, Ca4, Ca7, Casp9, Cbx7, Vma22, Ccpg1, Ccr5, Ccsap, Cd38, Cd83, Cebpb, Cfap126, Cfap410, Chi3l1, Chpf2, Ciao3, Cldn11, Clec2l, Clec4a3, Clu, Cmtm5, Cmtm8, Cnksr3, Coa7, Commd5, Comt, Coq8a, Cort, Cox6a2, Cracdl, Crcp, Creg1, Crtac1, Cryab, Ctse, Ctsk, Ctss, Cx3cl1, Cyb5r3, Cyp11a1, Cyp46a1, Dennd2b, Dgat2, Dipk1a, Dmrtc1a, Dnm1, Dusp22, Edc3, Efhb, Enpp2, Entrep1, Ephx4, Ermp1, Ezh1, Faxc, Fbxl22, Fbxo2, Fbxo34, Fbxo8, Fem1b, Fgfr3, Fkbp15, Fn3k, Frem3, Fxyd7, Gabrd, Galnt16, Gapdhs, Garin5a, Gclc, Gdap1l1, Gfap, Ggact, Gjb6, Gpr22, Gpr37l1, Grik5, Grin2a, Grin2c, Gsto2, Gtf2ird1, Habp4, Hap1, Hmgcs2, Hmgn3, Hmox2, Hopx, Hpca, Hrh3, Hrk, Hsd11b1, Hspa2, Htra1, Icam5, Ifi27, Ifitm10, Ifngr1, Ifngr2, Igfbp1 (PMID 20080153)
- Igfbp3, Il12a, Ing2, Ino80c, Inpp5d, Itih3, Itm2c, Itpka, Jun, Kazald1, Kazn, Kcnip2, Klf15, Klf9, Klhdc9, Lamp5, Laptm4b, Laptm5, Lgals3bp, Lgi4, Lin7b, Lmbr1, Lmcd1, Lrpap1, Mal, Man2b1, Map6, Matk, Mbp, Mettl25b, Mfsd2a, Mgst2, Mgst3l1, Mib1, Mif4gd, Mmd2, Mog, Morn2, Mras, Mrps15, Ms4a6a, Msantd3, Mt1a, Ncdn, Ndrg2, Nefl, Nfkbia, Nkiras1, Nkx6-2, Nmb, Nr1d1, Nrde2, Nrgn, Nsf, Nt5c2, Ntrk1, Nudt6, Nup42, Oplah, Orc4, Ormdl3, P2rx6, P4htm, Pcsk2, Pde12, Pdk2, Pdrg1, Pef1, Per1, Phyhip, Pik3ip1, Pkd1, Plaat3, Plat, Plcd4, Pld4, Plekhb1, Plp1, Plvap, Pmpca, Pnpla2, Polr2f, Polr3f, Potem, Ppp1r1b, Prkcg, Psap, Ptprn, Ptpru, Pygm, Rab26, Ramp1, Rasd2, Rasgrf1, Rasl11a, Rasl11b, Rassf5, Rbbp6, Resp18, Rev1, Rgs9, Rnase4, Rnf112, Rnf31, Rnls, Rora, Rpusd3, Rrp1b, RT1-S3, RT1-T24-4, Rtkn, Rundc3a, Rwdd2a, S100a4, S100b, Scara3, Scarf2, Scd, Scn4b, Sdsl, Septin4, Serpinb1a, Sesn1, Slc17a7, Slc1a2, Slc20a2, Slc26a6, Slc2a2, Slc2a5, Slc32a1, Slc38a3, Slc39a12, Slc45a4, Slc7a10, Slc9a1, Smox, Snorc, Snta1, Sod3, Spdya, Spsb1, Sptbn4, Srebf1, Ssr1, Stim1, Sult1a1, Sumf1, Syt12, Sytl2, Tac3 (PMID 20080153)
- Tef, Tekt2, Tesc, Tf, Tfe3, Thnsl2, Thrsp, Thy1, Tifa, Tigd2, Tmem140, Tmem222, Tmem248, Tnnc2, Tns3, Tpm1, Traip, Trem2, Trh, Trim54, Tspan33, Tuba4a, Txnip, Ube2b, Usp2, Wfdc6a, Wfdc6b, Wfs1, Wtap, Xylt2, Yjefn3, Ypel5, Zfand2a, Zfp36, Zfp819 (PMID 20080153)
- Bax, Casp3, Trpv4 (PMID 33536391)
- Il1b, Il6 (PMID 15207037)
- Bag5 (PMID 34670429)
- Grin1 (PMID 19126600)

Ketamine results in increased expression of protein:
- Echs1, Glul, Hnrnpa2b1, Ina, Phb1, Tagln3, Vdac2 (PMID 18504422)
- Cyp1a1, Cyp2b1, Cyp2e1, Cyp3a2, Cyp3a23-3a1 (PMID 16076768)
- Il1b, Il6, Tnf, Trpv4 (PMID 33536391)
- Fn1, Tgfb1, Vim (PMID 28331066)
- Bag5 (PMID 34670429)
- Bax (PMID 18456338)
- Casp3 (PMID 32153215)
- Ctnnb1 (PMID 36334642)
- Grin1 (PMID 23065140)

Ketamine results in decreased expression of protein:
- Eno2, Ldhb, Ndufs1, Nefl, Tuba1c (PMID 18504422)
- Gclc, Hmox1, Nfe2l2, Nqo1 (PMID 36305173)
- Ctnnb1, Disc1, Dlg4 (PMID 40024338)
- Fshb, Lhb, Prl (PMID 32153215)
- Bcl2 (PMID 33536391)
- Cdh1 (PMID 28331066)
- Trpc3 (PMID 36334642)

Ketamine results in decreased phosphorylation of protein:
- Creb1, Mapk1, Mapk3 (PMID 40024338)
- Gsk3b (PMID 17952604)

Ketamine results in increased phosphorylation of protein:
- Nfkbia, Rela (PMID 33536391)
- Gsk3b (PMID 36334642)

Ketamine results in increased activity of protein:
- Casp3, Casp9 (PMID 34670429)

Ketamine results in increased cleavage of protein:
- Casp3 (PMID 33536391)

Ketamine results in increased expression of protein modified form:
- Casp3 (PMID 25937004)

Ketamine results in decreased activity of protein:
- Cat (PMID 33536391)

Ketamine results in decreased expression of protein modified form:
- Nfe2l2 (PMID 36305173)

Interactions in context:
- [ampullosporin co-treated with Ketamine] results in increased expression of ADAM24 mRNA (PMID 16635253)
- [ampullosporin co-treated with Ketamine] results in decreased expression of ADCYAP1 mRNA (PMID 16635253)
- [ampullosporin co-treated with Ketamine] results in increased expression of AGT mRNA (PMID 16635253)
- Cannabidiol inhibits the reaction [Ketamine results in decreased expression of AIF1 mRNA] (PMID 31823199)
- [ampullosporin co-treated with Ketamine] results in increased expression of ALAS1 mRNA (PMID 16635253)
- [ampullosporin co-treated with Ketamine] results in decreased expression of ALPL mRNA (PMID 16635253)
- [ampullosporin co-treated with Ketamine] results in increased expression of AMHR2 mRNA (PMID 16635253)
- [ampullosporin co-treated with Ketamine] results in decreased expression of ANXA5 mRNA (PMID 16635253)
- [ampullosporin co-treated with Ketamine] results in decreased expression of ARF3 mRNA (PMID 16635253)
- BAG5 protein inhibits the reaction [lipoxin A4 methyl ester inhibits the reaction [Ketamine results in increased expression of CASP3 mRNA]] (PMID 34670429)
- lipoxin A4 methyl ester inhibits the reaction [Ketamine results in increased expression of BAG5 mRNA] (PMID 34670429)
- lipoxin A4 methyl ester inhibits the reaction [Ketamine results in increased expression of BAG5 protein] (PMID 34670429)
- MIR22 affects the reaction [Ketamine results in increased expression of BAG5 mRNA] (PMID 34670429)
- MIR22 affects the reaction [lipoxin A4 methyl ester inhibits the reaction [Ketamine results in increased expression of BAG5 protein]] (PMID 34670429)
- MIR22 inhibits the reaction [Ketamine results in increased expression of BAG5 protein] (PMID 34670429)
- Curcumin inhibits the reaction [Ketamine results in increased expression of BAX mRNA] (PMID 36305173)
- Curcumin inhibits the reaction [Ketamine results in increased expression of BAX protein] (PMID 36305173)
- TRPV4 protein affects the reaction [Ketamine results in increased expression of BAX mRNA] (PMID 33536391)
- TRPV4 protein affects the reaction [Ketamine results in increased expression of BAX protein] (PMID 33536391)
- Curcumin affects the reaction [Ketamine results in decreased expression of BCL2 protein] (PMID 36305173)
- Curcumin inhibits the reaction [Ketamine results in decreased expression of BCL2 mRNA] (PMID 36305173)
- TRPV4 protein affects the reaction [Ketamine results in decreased expression of BCL2 mRNA] (PMID 33536391)
- TRPV4 protein affects the reaction [Ketamine results in decreased expression of BCL2 protein] (PMID 33536391)
- Ketamine inhibits the reaction [Isoflurophate results in decreased expression of BDNF protein] (PMID 32592718)
- Ketamine inhibits the reaction [Pilocarpine results in increased expression of BDNF mRNA] (PMID 8635431)
- [ampullosporin co-treated with Ketamine] results in increased expression of BTG1 mRNA (PMID 16635253)
- Cannabidiol inhibits the reaction [Ketamine results in decreased expression of C1QC mRNA] (PMID 31823199)
- [ampullosporin co-treated with Ketamine] results in increased expression of CALB2 mRNA (PMID 16635253)
- [ampullosporin co-treated with Ketamine] results in increased expression of CAMKK2 mRNA (PMID 16635253)
- [ampullosporin co-treated with Ketamine] results in increased expression of CAR8 mRNA (PMID 16635253)
- Curcumin inhibits the reaction [Ketamine results in increased expression of CASP3 mRNA] (PMID 36305173)
- Curcumin inhibits the reaction [Ketamine results in increased expression of CASP3 protein] (PMID 36305173)
- Curcumin inhibits the reaction [Ketamine results in increased expression of CASP3 protein modified form] (PMID 36305173)
- lipoxin A4 methyl ester inhibits the reaction [Ketamine results in increased activity of CASP3 protein] (PMID 34670429)
- lipoxin A4 methyl ester inhibits the reaction [Ketamine results in increased expression of CASP3 mRNA] (PMID 34670429)
- Lithium inhibits the reaction [Ketamine results in increased cleavage of CASP3 protein] (PMID 40024338)
- MIR22 affects the reaction [lipoxin A4 methyl ester inhibits the reaction [Ketamine results in increased expression of CASP3 mRNA]] (PMID 34670429)
- MIR22 inhibits the reaction [Ketamine results in increased activity of CASP3 protein] (PMID 34670429)
- TRPV4 protein affects the reaction [Ketamine results in increased cleavage of CASP3 protein] (PMID 33536391)
- TRPV4 protein affects the reaction [Ketamine results in increased expression of CASP3 mRNA] (PMID 33536391)
- lipoxin A4 methyl ester inhibits the reaction [Ketamine results in increased activity of CASP9 protein] (PMID 34670429)
- lipoxin A4 methyl ester inhibits the reaction [Ketamine results in increased expression of CASP9 mRNA] (PMID 34670429)
- MIR22 inhibits the reaction [Ketamine results in increased activity of CASP9 protein] (PMID 34670429)
- TRPV4 protein affects the reaction [Ketamine results in decreased activity of CAT protein] (PMID 33536391)
- [ampullosporin co-treated with Ketamine] results in decreased expression of CCK mRNA (PMID 16635253)
- [ampullosporin co-treated with Ketamine] results in increased expression of CD63 mRNA (PMID 16635253)
- 2-(5-benzo(1,3)dioxol-5-yl-2-tert-butyl-3H-imidazol-4-yl)-6-methylpyridine hydrochloride inhibits the reaction [Ketamine results in decreased expression of CDH1 protein] (PMID 28331066)
- [ampullosporin co-treated with Ketamine] results in increased expression of CDH15 mRNA (PMID 16635253)
- [ampullosporin co-treated with Ketamine] results in increased expression of CHD7 mRNA (PMID 16635253)
- [ampullosporin co-treated with Ketamine] results in increased expression of CITED2 mRNA (PMID 16635253)
- [ampullosporin co-treated with Ketamine] results in increased expression of COL18A1 mRNA (PMID 16635253)
- [ampullosporin co-treated with Ketamine] results in increased expression of CPG21 mRNA (PMID 16635253)
- Lithium inhibits the reaction [Ketamine results in decreased phosphorylation of CREB1 protein] (PMID 40024338)
- [ampullosporin co-treated with Ketamine] results in decreased expression of CSRP2 mRNA (PMID 16635253)
- Chir 99021 promotes the reaction [Ketamine results in increased expression of CTNNB1 protein] (PMID 36334642)
- Lithium inhibits the reaction [Ketamine results in decreased expression of CTNNB1 protein] (PMID 40024338)
- [ampullosporin co-treated with Ketamine] results in decreased expression of CYFIP2 mRNA (PMID 16635253)
- Cannabidiol inhibits the reaction [Ketamine results in decreased expression of CYTH4 mRNA] (PMID 31823199)
- [ampullosporin co-treated with Ketamine] results in increased expression of DAO mRNA (PMID 16635253)
- [ampullosporin co-treated with Ketamine] results in increased expression of DGKG mRNA (PMID 16635253)
- Lithium inhibits the reaction [Ketamine results in decreased expression of DISC1 protein] (PMID 40024338)
- Lithium inhibits the reaction [Ketamine results in decreased expression of DLG4 protein] (PMID 40024338)
- [ampullosporin co-treated with Ketamine] results in increased expression of FAT1 mRNA (PMID 16635253)
- 2-(5-benzo(1,3)dioxol-5-yl-2-tert-butyl-3H-imidazol-4-yl)-6-methylpyridine hydrochloride inhibits the reaction [Ketamine results in increased expression of FN1 protein] (PMID 28331066)
- Ketamine inhibits the reaction [Formaldehyde results in increased expression of FOS protein] (PMID 17551412)
- [ampullosporin co-treated with Ketamine] results in increased expression of FXYD1 mRNA (PMID 16635253)
- [ampullosporin co-treated with Ketamine] results in increased expression of GABRA6 mRNA (PMID 16635253)
- [ampullosporin co-treated with Ketamine] results in increased expression of GABRD mRNA (PMID 16635253)
- Curcumin inhibits the reaction [Ketamine results in decreased expression of GCLC mRNA] (PMID 36305173)
- Curcumin inhibits the reaction [Ketamine results in decreased expression of GCLC protein] (PMID 36305173)
- [ampullosporin co-treated with Ketamine] results in decreased expression of GFRA2 mRNA (PMID 16635253)
- Cannabidiol inhibits the reaction [Ketamine results in decreased expression of GPR84 mRNA] (PMID 31823199)
- [ampullosporin co-treated with Ketamine] results in increased expression of GRID2 mRNA (PMID 16635253)
- Ketamine inhibits the reaction [Remifentanil results in increased phosphorylation of GRIN2B protein] (PMID 20042082)
- [ampullosporin co-treated with Ketamine] results in increased expression of GRM1 mRNA (PMID 16635253)
- [ampullosporin co-treated with Ketamine] results in increased expression of GRM4 mRNA (PMID 16635253)
- Chir 99021 inhibits the reaction [Ketamine results in increased phosphorylation of GSK3B protein] (PMID 36334642)
- Lithium inhibits the reaction [Ketamine results in decreased phosphorylation of GSK3B protein] (PMID 40024338)
- [ampullosporin co-treated with Ketamine] results in increased expression of H1F0 mRNA (PMID 16635253)
- [ampullosporin co-treated with Ketamine] results in increased expression of H1F4 mRNA (PMID 16635253)
- Curcumin inhibits the reaction [Ketamine results in decreased expression of HMOX1 mRNA] (PMID 36305173)
- Curcumin inhibits the reaction [Ketamine results in decreased expression of HMOX1 protein] (PMID 36305173)
- [ampullosporin co-treated with Ketamine] results in increased expression of HPCAL1 mRNA (PMID 16635253)
- [ampullosporin co-treated with Ketamine] results in increased expression of IGF2 mRNA (PMID 16635253)
- [ampullosporin co-treated with Ketamine] results in increased expression of IGFBP2 mRNA (PMID 16635253)
- Ozone inhibits the reaction [Ketamine results in increased expression of IL1B mRNA] (PMID 15207037)
- TRPV4 protein affects the reaction [Ketamine results in increased expression of IL1B protein] (PMID 33536391)
- TRPV4 protein affects the reaction [Ketamine results in increased expression of IL6 protein] (PMID 33536391)
- [ampullosporin co-treated with Ketamine] results in increased expression of KCNC1 mRNA (PMID 16635253)
- [ampullosporin co-treated with Ketamine] results in increased expression of KCNJ12 mRNA (PMID 16635253)
- [ampullosporin co-treated with Ketamine] results in decreased expression of KCNMB4 mRNA (PMID 16635253)
- [ampullosporin co-treated with Ketamine] results in increased expression of KIF13A mRNA (PMID 16635253)
- [ampullosporin co-treated with Ketamine] results in decreased expression of KIFC2 mRNA (PMID 16635253)
- [ampullosporin co-treated with Ketamine] results in increased expression of KLK6 mRNA (PMID 16635253)
- [ampullosporin co-treated with Ketamine] results in increased expression of LGALS1 mRNA (PMID 16635253)
- [ampullosporin co-treated with Ketamine] results in decreased expression of LZTS1 mRNA (PMID 16635253)
- [ampullosporin co-treated with Ketamine] results in increased expression of MAB21L2 mRNA (PMID 16635253)
- Lithium inhibits the reaction [Ketamine results in decreased phosphorylation of MAPK1 protein] (PMID 40024338)
- Lithium inhibits the reaction [Ketamine results in decreased phosphorylation of MAPK3 protein] (PMID 40024338)
- lipoxin A4 methyl ester inhibits the reaction [Ketamine results in decreased expression of MIR22 mRNA] (PMID 34670429)
- Cannabidiol inhibits the reaction [Ketamine results in decreased expression of NCKAP1L mRNA] (PMID 31823199)
- [ampullosporin co-treated with Ketamine] results in increased expression of NEFH mRNA (PMID 16635253)
- [ampullosporin co-treated with Ketamine] results in increased expression of NEUROD1 mRNA (PMID 16635253)
- Curcumin inhibits the reaction [Ketamine results in decreased expression of NFE2L2 mRNA] (PMID 36305173)
- Curcumin inhibits the reaction [Ketamine results in decreased expression of NFE2L2 protein] (PMID 36305173)
- Curcumin inhibits the reaction [Ketamine results in decreased expression of NFE2L2 protein modified form] (PMID 36305173)
- TRPV4 protein affects the reaction [Ketamine results in increased phosphorylation of NFKBIA protein] (PMID 33536391)
- Ketamine inhibits the reaction [Pilocarpine results in increased expression of NGF mRNA] (PMID 8635431)
- Curcumin inhibits the reaction [Ketamine results in decreased expression of NQO1 mRNA] (PMID 36305173)
- Curcumin inhibits the reaction [Ketamine results in decreased expression of NQO1 protein] (PMID 36305173)
- [ampullosporin co-treated with Ketamine] results in increased expression of NREP mRNA (PMID 16635253)
- [ampullosporin co-treated with Ketamine] results in decreased expression of NSMF mRNA (PMID 16635253)
- Ketamine inhibits the reaction [Pilocarpine results in increased expression of NTRK2 mRNA] (PMID 8635431)
- [ampullosporin co-treated with Ketamine] results in increased expression of PATJ mRNA (PMID 16635253)
- [ampullosporin co-treated with Ketamine] results in increased expression of PCSK6 mRNA (PMID 16635253)
- [ampullosporin co-treated with Ketamine] results in decreased expression of PDE2A mRNA (PMID 16635253)
- [ampullosporin co-treated with Ketamine] results in decreased expression of PER2 mRNA (PMID 16635253)
- [ampullosporin co-treated with Ketamine] results in increased expression of PEX6 mRNA (PMID 16635253)
- [ampullosporin co-treated with Ketamine] results in increased expression of PPM1D mRNA (PMID 16635253)
- [ampullosporin co-treated with Ketamine] results in increased expression of PTGDS mRNA (PMID 16635253)
- [ampullosporin co-treated with Ketamine] results in decreased expression of PTGFRN mRNA (PMID 16635253)
- [ampullosporin co-treated with Ketamine] results in decreased expression of PTK2B mRNA (PMID 16635253)
- [ampullosporin co-treated with Ketamine] results in decreased expression of PTPN5 mRNA (PMID 16635253)
- [ampullosporin co-treated with Ketamine] results in increased expression of PTPRR mRNA (PMID 16635253)
- [ampullosporin co-treated with Ketamine] results in increased expression of PVALB mRNA (PMID 16635253)
- [ampullosporin co-treated with Ketamine] results in increased expression of RBP mRNA (PMID 16635253)
- TRPV4 protein affects the reaction [Ketamine results in increased phosphorylation of RELA protein] (PMID 33536391)
- [ampullosporin co-treated with Ketamine] results in decreased expression of RGS12 mRNA (PMID 16635253)
- [ampullosporin co-treated with Ketamine] results in increased expression of RGS3 mRNA (PMID 16635253)
- [ampullosporin co-treated with Ketamine] results in decreased expression of RGS4 mRNA (PMID 16635253)
- [ampullosporin co-treated with Ketamine] results in increased expression of RPL24 mRNA (PMID 16635253)
- [ampullosporin co-treated with Ketamine] results in increased expression of RPS6KA1 mRNA (PMID 16635253)
- [ampullosporin co-treated with Ketamine] results in increased expression of SDC1 mRNA (PMID 16635253)
- [ampullosporin co-treated with Ketamine] results in increased expression of SH3BP5 mRNA (PMID 16635253)
- [ampullosporin co-treated with Ketamine] results in increased expression of SLC1A6 mRNA (PMID 16635253)
- [ampullosporin co-treated with Ketamine] results in decreased expression of SMPD3 mRNA (PMID 16635253)
- [ampullosporin co-treated with Ketamine] results in increased expression of SPARC mRNA (PMID 16635253)
- [ampullosporin co-treated with Ketamine] results in increased expression of SPP1 mRNA (PMID 16635253)
- [ampullosporin co-treated with Ketamine] results in decreased expression of SSTR1 mRNA (PMID 16635253)
- [ampullosporin co-treated with Ketamine] results in increased expression of SSTR3 mRNA (PMID 16635253)
- [ampullosporin co-treated with Ketamine] results in increased expression of TF mRNA (PMID 16635253)
- Ozone inhibits the reaction [Ketamine results in decreased expression of TNF mRNA] (PMID 15207037)
- TRPV4 protein affects the reaction [Ketamine results in increased expression of TNF protein] (PMID 33536391)
- Chir 99021 promotes the reaction [Ketamine results in decreased expression of TRPC3 protein] (PMID 36334642)
- [Ketamine co-treated with Midazolam co-treated with Valproic Acid] inhibits the reaction [[Sarin co-treated with [Atropine co-treated with trimethylene-bis(4-hydroxyiminomethylpyridinium)]] results in increased expression of TSPO protein] (PMID 33823148)
- [ampullosporin co-treated with Ketamine] results in increased expression of TTR mRNA (PMID 16635253)
- 2-(5-benzo(1,3)dioxol-5-yl-2-tert-butyl-3H-imidazol-4-yl)-6-methylpyridine hydrochloride inhibits the reaction [Ketamine results in increased expression of VIM protein] (PMID 28331066)

Effects on cell and tissue processes:
- [Atropine co-treated with Ketamine] results in decreased adult locomotory behavior (PMID 26205086)
- [Soman co-treated with Atropine co-treated with Ketamine] results in increased adult locomotory behavior (PMID 26205086)
- [Ketamine results in increased activity of CASP3 protein] which results in increased apoptotic process, in PC12 Cells (PMID 34670429)
- [Ketamine results in increased activity of CASP9 protein] which results in increased apoptotic process, in PC12 Cells (PMID 34670429)
- Ketamine results in increased apoptotic process, in Cerebral Cortex (PMID 20963452, 40024338)
- Ketamine results in increased apoptotic process, in Brain (PMID 19638431)
- Ketamine results in increased apoptotic process, in Spinal Cord (PMID 20526188)
- Ketamine results in increased apoptotic process, in Hippocampus (PMID 40024338)
- Ketamine results in increased apoptotic process, in Hippocampus, Neurons, Cells, Cultured (PMID 33536391)
- [Ketamine results in increased apoptotic process] which results in increased cleavage of CASP3 protein, in Hippocampus (PMID 40024338)
- [Ketamine results in increased apoptotic process] which results in increased cleavage of CASP3 protein, in Cerebral Cortex (PMID 40024338)
